Reaction: alpha-maltotriose (MNXM1104527) + alpha-isomaltosyl-(1->3)-alpha-isomaltosyl-(1->4)-D-maltotriose (MNXM1375782) = 2 alpha-isomaltosyl-(1->4)-D-maltotriose (MNXM1375616)
Mass and charge balanced.

The same reaction in each source database:
- KEGG: 2 alpha-Isomaltosyl-(1->4)-maltotriose <=> alpha-Isomaltosyl-(1->3)-alpha-isomaltosyl-(1->4)-maltotriose + Maltotriose
- MetaCyc: 2 alpha-isomaltosyl-(1->4)-maltotriose => alpha-isomaltosyl-(1->3)-alpha-isomaltosyl-(1->4)-maltotriose + maltotriose
- Rhea: 2 alpha-isomaltosyl-(1->4)-D-maltotriose = alpha-isomaltosyl-(1->3)-alpha-isomaltosyl-(1->4)-D-maltotriose + D-maltotriose

Names: alpha-isomaltosyl-(1->3)-1,4-alpha-D-glucan:1,4-alpha-D-glucan 3-alpha-isomaltosyltransferase; isomaltosyltransferase
EC numbers: 2.4.1.387 (isomaltosyltransferase)
Source identifiers: KEGG R12984, MetaCyc RXN-22635, Rhea 70183
MetaNetX MNXR201406
